Cyclic AMP (part 1 of 2)
Mus musculus, Comparative Toxicogenomics Database, MeSH D000242

Cyclic AMP results in increased expression of mRNA:
- Cyp11a1, Cyp17a1, Cyp51, Hsd3b1, Por, Srd5a1 (PMID 25576683)
- Il1rn, Pck1 (PMID 22117073)
- Abca1 (PMID 20339114)
- Cyp1b1 (PMID 12859982)
- Cyp2a5 (PMID 12754101)
- Fdx1 (PMID 28668616)
- Fos (PMID 10064622)
- Ppargc1a (PMID 18602936)
- Star (PMID 19822634)

Cyclic AMP results in increased expression of protein:
- Abca1 (PMID 20339114)
- Cyp1b1 (PMID 12859982)
- Star (PMID 19822634)

Cyclic AMP results in decreased expression of mRNA:
- Il15ra, Tnfsf12 (PMID 22117073)
- Nr0b1 (PMID 19822634)

Cyclic AMP results in decreased phosphorylation of protein:
- Cd3e, Cd3g (PMID 2824607)

Cyclic AMP analog results in increased expression of mRNA:
- Lep (PMID 27381457)

Interactions in context:
- [HCAR2 protein results in decreased abundance of Cyclic AMP] which results in decreased expression of ABCA1 protein (PMID 20655299)
- ABCC4 protein affects the uptake of Cyclic AMP analog (PMID 28587784)
- Probenecid affects the reaction [ABCC4 protein affects the uptake of Cyclic AMP analog] (PMID 28587784)
- ADRA1B protein affects the reaction [Isoproterenol results in increased abundance of Cyclic AMP] (PMID 12649302)
- Chloroquine inhibits the reaction [Cyclic AMP results in decreased expression of AQP5 protein] (PMID 15536076)
- Cyclic AMP affects the expression of and results in increased phosphorylation of and results in increased localization of AQP5 protein (PMID 15536076)
- CCKBR protein affects the reaction [[quinelorane binds to and results in increased activity of DRD2 protein] which results in decreased abundance of Cyclic AMP] (PMID 11880531)
- Cyclic AMP inhibits the reaction [Lipopolysaccharides results in increased secretion of CCL3 protein] (PMID 9863660)
- CEBPB protein results in increased susceptibility to Cyclic AMP (PMID 23097472)
- Genistein promotes the reaction [Cyclic AMP results in increased activity of CFTR protein mutant form] (PMID 12556293)
- Colforsin inhibits the reaction [ESR2 gene mutant form inhibits the reaction [CGA protein results in increased abundance of Cyclic AMP]] (PMID 20378682)
- ESR2 gene mutant form inhibits the reaction [CGA protein results in increased abundance of Cyclic AMP] (PMID 20378682)
- [ESR2 gene mutant form results in decreased expression of LHCGR protein] inhibits the reaction [CGA protein results in increased abundance of Cyclic AMP] (PMID 20378682)
- Cyclic AMP inhibits the reaction [IL1B protein results in increased expression of CRP mRNA] (PMID 22117073)
- CSK protein promotes the reaction [Epinephrine results in increased abundance of Cyclic AMP] (PMID 1699227)
- CSK protein promotes the reaction [Isoproterenol results in increased abundance of Cyclic AMP] (PMID 1699227)
- CSK protein promotes the reaction [Terbutaline results in increased abundance of Cyclic AMP] (PMID 1699227)
- Isoproterenol inhibits the reaction [CSK protein promotes the reaction [Epinephrine results in increased abundance of Cyclic AMP]] (PMID 1699227)
- myricetin promotes the reaction [Cyclic AMP results in increased expression of CYP11A1 mRNA] (PMID 28668616)
- quercetin pentaacetate promotes the reaction [Cyclic AMP results in increased expression of CYP11A1 mRNA] (PMID 28668616)
- Quercetin promotes the reaction [Cyclic AMP results in increased expression of CYP11A1 mRNA] (PMID 28668616)
- Cyclic AMP promotes the reaction [HNF4A protein binds to CYP2A5 promoter] (PMID 18602936)
- Cyclic AMP promotes the reaction [PPARGC1A protein binds to CYP2A5 promoter] (PMID 18602936)
- Dactinomycin inhibits the reaction [Cyclic AMP results in increased expression of CYP2A5 mRNA] (PMID 12754101)
- [quinelorane binds to and results in increased activity of DRD2 protein] which results in decreased abundance of Cyclic AMP (PMID 11880531)
- [3-((4-(4-chlorophenyl)piperazin-1-yl)methyl)-1H-pyrrolo(2,3-b)pyridine binds to and results in decreased activity of DRD4 protein] inhibits the reaction [Naloxone results in increased abundance of Cyclic AMP] (PMID 15542745)
- [Cimetidine results in decreased abundance of Cyclic AMP] inhibits the reaction [EGFR protein results in increased phosphorylation of EGFR protein] (PMID 17295779)
- [[Eugenol results in increased activity of OR5D18 protein] which results in increased abundance of Cyclic AMP] which results in increased expression of EGR1 mRNA (PMID 12767924)
- [C186 65 binds to and results in increased activity of F2R protein] inhibits the reaction [Colforsin results in increased chemical synthesis of Cyclic AMP] (PMID 22207716)
- [C186 65 binds to and results in increased activity of F2R protein] which results in decreased chemical synthesis of Cyclic AMP (PMID 22207716)
- [GYPGKF-NH(2) binds to and results in increased activity of F2RL3 protein] inhibits the reaction [Colforsin results in increased chemical synthesis of Cyclic AMP] (PMID 22207716)
- [GYPGKF-NH(2) binds to and results in increased activity of F2RL3 protein] which results in decreased chemical synthesis of Cyclic AMP (PMID 22207716)
- myricetin promotes the reaction [Cyclic AMP results in increased expression of FDX1 mRNA] (PMID 28668616)
- quercetin pentaacetate promotes the reaction [Cyclic AMP results in increased expression of FDX1 mRNA] (PMID 28668616)
- Quercetin promotes the reaction [Cyclic AMP results in increased expression of FDX1 mRNA] (PMID 28668616)
- FOXO1 protein affects the reaction [arachidonyl-2-chloroethylamide inhibits the reaction [INS1 protein inhibits the reaction [[Cyclic AMP co-treated with Dexamethasone] results in increased expression of G6PC1 protein]]] (PMID 26847930)
- FOXO1 protein affects the reaction [arachidonyl-2-chloroethylamide inhibits the reaction [INS1 protein inhibits the reaction [[Cyclic AMP co-treated with Dexamethasone] results in increased expression of PEPCK protein]]] (PMID 26847930)
- FOXO1 protein affects the reaction [[Oleic Acid co-treated with Palmitic Acid] inhibits the reaction [INS1 protein inhibits the reaction [[Cyclic AMP co-treated with Dexamethasone] results in increased expression of G6PC1 protein]]] (PMID 26847930)
- FOXO1 protein affects the reaction [[Oleic Acid co-treated with Palmitic Acid] inhibits the reaction [INS1 protein inhibits the reaction [[Cyclic AMP co-treated with Dexamethasone] results in increased expression of PEPCK protein]]] (PMID 26847930)
- NOG protein inhibits the reaction [Octreotide inhibits the reaction [FSHB protein results in increased abundance of Cyclic AMP]] (PMID 23137853)
- NOG protein inhibits the reaction [pasireotide inhibits the reaction [FSHB protein results in increased abundance of Cyclic AMP]] (PMID 23137853)
- arachidonyl-2-chloroethylamide inhibits the reaction [INS1 protein inhibits the reaction [[Cyclic AMP co-treated with Dexamethasone] results in increased expression of G6PC1 protein]] (PMID 26847930)
- [Cyclic AMP co-treated with Dexamethasone] results in increased expression of G6PC1 protein (PMID 26847930)
- INS1 protein inhibits the reaction [[Cyclic AMP co-treated with Dexamethasone] results in increased expression of G6PC1 protein] (PMID 26847930)
- [Oleic Acid co-treated with Palmitic Acid] inhibits the reaction [INS1 protein inhibits the reaction [[Cyclic AMP co-treated with Dexamethasone] results in increased expression of G6PC1 protein]] (PMID 26847930)
- [GCG protein modified form binds to and results in increased activity of GLP1R protein] which results in increased abundance of Cyclic AMP (PMID 18669601)
- [danuglipron results in increased activity of GLP1R protein] which results in increased abundance of Cyclic AMP (PMID 39395609)
- [Liraglutide results in increased activity of GLP1R protein] which results in increased abundance of Cyclic AMP (PMID 39395609)
- [[IER3 protein affects the chemical synthesis of Reactive Oxygen Species] which results in increased expression of GNAI2] which results in decreased chemical synthesis of Cyclic AMP (PMID 20713914)
- [[6alpha-ethyl-23(S)-methylcholic acid binds to and results in increased activity of GPBAR1 protein] which results in increased activity of GNAS protein] which results in increased abundance of Cyclic AMP (PMID 23022524)
- [[Oleanolic Acid binds to and results in increased activity of GPBAR1 protein] which results in increased activity of GNAS protein] which results in increased abundance of Cyclic AMP (PMID 23022524)
- GSK3B protein affects the reaction [Deamino Arginine Vasopressin results in increased abundance of Cyclic AMP] (PMID 20056751)
- HCAR2 protein results in decreased abundance of Cyclic AMP (PMID 20655299)
- [Niacin binds to and results in increased activity of HCAR2 protein] which results in decreased abundance of Cyclic AMP (PMID 12563315)
- HDAC6 protein affects the abundance of Cyclic AMP (PMID 28887310)
- Cyclic AMP inhibits the reaction [IL1B protein results in increased expression of HP mRNA] (PMID 22117073)
- HTR6 protein results in increased abundance of Cyclic AMP (PMID 11406289)
- Serotonin promotes the reaction [HTR6 protein results in increased abundance of Cyclic AMP] (PMID 11406289)
- IDH2 protein mutant form results in increased abundance of Cyclic AMP (PMID 27469509)
- Triazines inhibits the reaction [IDH2 protein mutant form results in increased abundance of Cyclic AMP] (PMID 27469509)
- IER3 protein affects the reaction [Isoproterenol results in increased abundance of Cyclic AMP] (PMID 20713914)
- IER3 protein affects the susceptibility to Cyclic AMP (PMID 20713914)
- Pertussis Toxin affects the reaction [IER3 protein affects the reaction [Isoproterenol results in increased abundance of Cyclic AMP]] (PMID 20713914)
- [Metformin co-treated with Cyclic AMP] results in decreased expression of IL15RA mRNA (PMID 22117073)
- PPARGC1A mutant form inhibits the reaction [Cyclic AMP results in decreased expression of IL15RA mRNA] (PMID 22117073)
- Cyclic AMP promotes the reaction [IL1B protein results in increased expression of IL1RN mRNA] (PMID 22117073)
- Cyclic AMP promotes the reaction [Metformin results in increased expression of IL1RN mRNA] (PMID 22117073)
- Metformin promotes the reaction [Cyclic AMP results in increased expression of IL1RN mRNA] (PMID 22117073)
- PPARGC1A mutant form inhibits the reaction [Cyclic AMP results in increased expression of IL1RN mRNA] (PMID 22117073)
- arachidonyl-2-chloroethylamide inhibits the reaction [INS1 protein inhibits the reaction [[Cyclic AMP co-treated with Dexamethasone] results in increased expression of PEPCK protein]] (PMID 26847930)
- INS1 protein inhibits the reaction [[Cyclic AMP co-treated with Dexamethasone] results in increased expression of PEPCK protein] (PMID 26847930)
- [Oleic Acid co-treated with Palmitic Acid] inhibits the reaction [INS1 protein inhibits the reaction [[Cyclic AMP co-treated with Dexamethasone] results in increased expression of PEPCK protein]] (PMID 26847930)
- 3-(5-tert-butylisoxazol-3-yl)-2-((3-chlorophenyl)hydrazono)-3-oxopropionitrile inhibits the reaction [Cyclic AMP analog results in increased expression of LEP mRNA] (PMID 27381457)
- Verapamil promotes the reaction [Cyclic AMP results in decreased expression of NR0B1 mRNA] (PMID 19822634)
- octanoic acid promotes the reaction [[pelargonic acid results in increased activity of OR51A5 protein] which results in increased abundance of Cyclic AMP] (PMID 15598656)
- [pelargonic acid results in increased activity of OR51A5 protein] which results in increased abundance of Cyclic AMP (PMID 15598656)
- [azelaic acid results in increased activity of OR55B4 protein] which results in increased abundance of Cyclic AMP (PMID 15598656)
- octanoic acid promotes the reaction [[azelaic acid results in increased activity of OR55B4 protein] which results in increased abundance of Cyclic AMP] (PMID 15598656)
- [Eugenol binds to and results in increased activity of OR5D18 protein] which results in increased abundance of Cyclic AMP (PMID 15716417)
- [Eugenol results in increased activity of OR5D18 protein] which results in increased abundance of Cyclic AMP (PMID 12767924)
- [citronellal results in increased activity of OR6E1 protein] which results in increased abundance of Cyclic AMP (PMID 15598656)
- [S-Adenosylmethionine inhibits the reaction [Lipopolysaccharides results in increased expression of PDE4B mRNA]] which results in increased abundance of Cyclic AMP (PMID 21266552)
- [[S-Adenosylmethionine inhibits the reaction [Lipopolysaccharides results in increased expression of PDE4B mRNA]] which results in increased abundance of Cyclic AMP] inhibits the reaction [Lipopolysaccharides results in increased expression of TNF protein] (PMID 21266552)
- 1-Methyl-3-isobutylxanthine inhibits the reaction [PDE7B protein results in increased hydrolysis of Cyclic AMP] (PMID 10618442, 10872825)
- Dipyridamole inhibits the reaction [PDE7B protein results in increased hydrolysis of Cyclic AMP] (PMID 10618442, 10872825)
- Papaverine inhibits the reaction [PDE7B protein results in increased hydrolysis of Cyclic AMP] (PMID 10618442)
- PDE7B protein results in increased hydrolysis of Cyclic AMP (PMID 10618442, 10872825)
- SCH 51866 inhibits the reaction [PDE7B protein results in increased hydrolysis of Cyclic AMP] (PMID 10618442)
- Dipyridamole inhibits the reaction [PDE8A protein results in increased hydrolysis of Cyclic AMP] (PMID 9671792)
- PDE8A protein results in increased hydrolysis of Cyclic AMP (PMID 9671792)
- 1,2-bis(2-aminophenoxy)ethane N,N,N',N'-tetraacetic acid acetoxymethyl ester affects the reaction [PDK1 protein affects the abundance of Cyclic AMP] (PMID 28887310)
- N-(4-aminobutyl)-5-chloro-2-naphthalenesulfonamide affects the reaction [PDK1 protein affects the abundance of Cyclic AMP] (PMID 28887310)
- PDK1 protein affects the abundance of Cyclic AMP (PMID 28887310)
- [PDK1 protein affects the susceptibility to Colforsin] which affects the abundance of Cyclic AMP (PMID 28887310)
- tubacin affects the reaction [PDK1 protein affects the abundance of Cyclic AMP] (PMID 28887310)
- tubacin affects the reaction [[PDK1 protein affects the susceptibility to Colforsin] which affects the abundance of Cyclic AMP] (PMID 28887310)
- tubastatin A affects the reaction [PDK1 protein affects the abundance of Cyclic AMP] (PMID 28887310)
- W 7 affects the reaction [PDK1 protein affects the abundance of Cyclic AMP] (PMID 28887310)
- [Cyclic AMP co-treated with Dexamethasone] results in increased expression of PEPCK protein (PMID 26847930)
- POMC protein modified form results in increased abundance of Cyclic AMP (PMID 26586997)
- Quercetin analog inhibits the reaction [POMC protein modified form results in increased abundance of Cyclic AMP] (PMID 26586997)
- [5-hydroxyindomethacin binds to PTGDR2 protein] which results in decreased abundance of Cyclic AMP (PMID 15563582)
- [Indomethacin binds to PTGDR2 protein] which results in decreased abundance of Cyclic AMP (PMID 15563582)
- [sulindac sulfide binds to PTGDR2 protein] which results in decreased abundance of Cyclic AMP (PMID 15563582)
- [Dinoprostone results in increased activity of PTGER3 protein] which results in decreased abundance of Cyclic AMP (PMID 10357836)
- PTMA protein results in increased abundance of Cyclic AMP (PMID 9147362)
- Cyclic AMP inhibits the reaction [SLC22A27 protein alternative form results in increased uptake of Carnitine] (PMID 20332632)
- Calcium inhibits the reaction [Cyclic AMP results in increased expression of STAR protein] (PMID 19822634)
- [Cyclic AMP co-treated with Verapamil] results in increased expression of STAR protein (PMID 19822634)
- Diltiazem promotes the reaction [Cyclic AMP results in increased expression of STAR protein] (PMID 19822634)
- Isradipine promotes the reaction [Cyclic AMP results in increased expression of STAR protein] (PMID 19822634)
- Mn(III) 5,10,15,20-tetrakis(N-methylpyridinium-2-yl)porphyrin inhibits the reaction [perfluorododecanoic acid inhibits the reaction [Cyclic AMP results in increased expression of STAR mRNA]] (PMID 20100736)
- Mn(III) 5,10,15,20-tetrakis(N-methylpyridinium-2-yl)porphyrin inhibits the reaction [perfluorododecanoic acid inhibits the reaction [Cyclic AMP results in increased expression of STAR protein]] (PMID 20100736)
- myricetin promotes the reaction [Cyclic AMP results in increased expression of STAR mRNA] (PMID 28668616)
- N-(2-(4-bromocinnamylamino)ethyl)-5-isoquinolinesulfonamide inhibits the reaction [[Cyclic AMP co-treated with Verapamil] results in increased expression of STAR protein] (PMID 19822634)
- N-(2-(methylamino)ethyl)-5-isoquinolinesulfonamide inhibits the reaction [[Cyclic AMP co-treated with Verapamil] results in increased expression of STAR protein] (PMID 19822634)
- Nifedipine promotes the reaction [Cyclic AMP results in increased expression of STAR mRNA] (PMID 19822634)
- perfluorododecanoic acid inhibits the reaction [Cyclic AMP results in increased expression of STAR mRNA] (PMID 20100736)
- perfluorododecanoic acid inhibits the reaction [Cyclic AMP results in increased expression of STAR protein] (PMID 20100736)
- quercetin pentaacetate promotes the reaction [Cyclic AMP results in increased expression of STAR mRNA] (PMID 28668616)
- Quercetin promotes the reaction [Cyclic AMP results in increased expression of STAR mRNA] (PMID 28668616)
- Verapamil promotes the reaction [Cyclic AMP results in increased expression of STAR mRNA] (PMID 19822634)
- Verapamil promotes the reaction [Cyclic AMP results in increased expression of STAR protein] (PMID 19822634)
- [3-hydroxy-4-methoxyphenethylamine results in increased activity of TAAR1 protein] which results in increased abundance of Cyclic AMP (PMID 19725810)
- [3-methoxytyramine results in increased activity of TAAR1 protein] which results in increased abundance of Cyclic AMP (PMID 19725810)
- [3-tyramine results in increased activity of TAAR1 protein] which results in increased abundance of Cyclic AMP (PMID 19725810)
- [4-chloro-2-(imidazolin-2-yl)isoindoline results in increased activity of TAAR1 protein] which results in increased abundance of Cyclic AMP (PMID 19725810)
- [4-phenyl-1,2,3,4-tetrahydroisoquinoline results in increased activity of TAAR1 protein] which results in increased abundance of Cyclic AMP (PMID 19725810)
- [5-Methoxytryptamine results in increased activity of TAAR1 protein] which results in increased abundance of Cyclic AMP (PMID 19725810)
- [6-nitroquipazine analog results in increased activity of TAAR1 protein] which results in increased abundance of Cyclic AMP (PMID 19725810)
- [Antazoline results in increased activity of TAAR1 protein] which results in increased abundance of Cyclic AMP (PMID 19725810)
- [BE 2254 results in increased activity of TAAR1 protein] which results in increased abundance of Cyclic AMP (PMID 19725810)
- [cirazoline results in increased activity of TAAR1 protein] which results in increased abundance of Cyclic AMP (PMID 19725810)
- [Clonidine results in increased activity of TAAR1 protein] which results in increased abundance of Cyclic AMP (PMID 19725810)
- [efaroxan results in increased activity of TAAR1 protein] which results in increased abundance of Cyclic AMP (PMID 19725810)
- [Fenoldopam results in increased activity of TAAR1 protein] which results in increased abundance of Cyclic AMP (PMID 19725810)
- [Guanabenz results in increased activity of TAAR1 protein] which results in increased abundance of Cyclic AMP (PMID 19725810)
- [harman results in increased activity of TAAR1 protein] which results in increased abundance of Cyclic AMP (PMID 19725810)
